Text mining of the figure suggests these Homo sapiens genes: PINK1, BNIP3, BNIP3L, FUNDC1, NBR1, UBD

Caption: Mitophagy is mainly mediated by microtubule-associated protein 1 light chain 3 (LC3)-associated autophagy receptors via both ubiquitin (Ub)-dependent and Ub-independent pathways. Ub-dependent mitophagy involves the mitochondrial serine/threonine protein kinase PINK1 and E3 Ub-protein ligase parkin (PINK1–parkin) pathway. Following loss of mitochondrial membrane potential, PINK1 accumulates on the outer mitochondrial membrane (OMM), where it recruits and phosphorylates parkin to add phospho–Ub chains on OMM proteins. Autophagy receptors, such as sequestosome 1, next to BRCA1 protein (NBR1), optineurin, calcium-binding and coiled-coil domain-containing protein 2 (NDP52) and TAX1-binding protein 1 (TAX1BP1), which contain both Ub-binding domains and LC3-interacting regions (LIRs), bridge the ubiquitylated mitochondria to LC3-associated autophagosomal membranes for sequestration. PINK1-mediated phosphorylation of ubiquitin might be sufficient to recruit NDP52 and optineurin and induce mitophagy independently of parkin. Ub-independent mitophagy is mediated by several OMM receptors such as BCL-2/adenovirus E1B 19 kDa protein-interacting protein 3 (BNIP3), BNIP3-like (BNIP3L), FUN14 domain-containing protein 1 (FUNDC1), which do not require interaction with Ub for cargo recognition. Peptidyl-prolyl cis-trans isomerase FKBP8 and BCL-2-like 13 (BCL2L13) are potential additional mitophagy receptors. By binding to LC3 via the LIRs at their cytosolic N terminus, mitophagy receptors link damaged mitochondria directly to autophagosomes.
Paper: Autophagy in kidney homeostasis and disease. Chengyuan Tang, et al. Nat Rev Nephrol. ;16(9):489-508. PMC7868042, Fig. 2 ∣
Pathway figure: Autophagy in kidney homeostasis and disease
